Type: protein family
Organism: Homo sapiens

Curated causal relations that act on it:
- SNAI1 (Zinc finger protein SNAI1) represses the expression of [this protein family] by transcriptional regulation.
  Evidence (PMID 12668723; Homo sapiens): Transfection experiments with various promoter constructs as well as electrophoretic mobility assays revealed that Snail binds directly to the E-boxes of the promoters of [this protein family]/occludin genes, resulting in complete repression of their promoter activity.

Regulated entity: Claudin
Identifier: SIGNOR-PF122